3-Methylbenzyl alcohol + NAD+ <=> 3-Methylbenzaldehyde + NADH + H+
KEGG reaction R05347

[Equation]
3-Methylbenzyl alcohol + NAD+ <=> 3-Methylbenzaldehyde + NADH + H+

[Compounds]
* NAD+ (C00003, C21H28N7O14P2)
* NADH (C00004, C21H29N7O14P2)
* H+ (C00080, H)
* 3-Methylbenzaldehyde (C07209, C8H8O)
* 3-Methylbenzyl alcohol (C07216, C8H10O)

[Substrate-product pairs]
* NAD+ / NADH (RC00001)
* 3-Methylbenzaldehyde / 3-Methylbenzyl alcohol (RC00116)

[Pathways]
* Xylene degradation (map00622)
* Metabolic pathways (map01100)
* Microbial metabolism in diverse environments (map01120)
* Degradation of aromatic compounds (map01220)

[Modules]
* Xylene degradation, xylene => methylbenzoate (M00537)

[Enzymes]
* aryl-alcohol dehydrogenase (EC 1.1.1.90)

[Orthologs]
* aryl-alcohol dehydrogenase (K00055)
